4-(6-bromo-1,3-benzodioxol-5-yl)-3a,4,5,9b-3H-cyclopenta(c)quinoline
Ovis aries, Comparative Toxicogenomics Database, MeSH C568862

Effects on cell and tissue processes:
- 4-(6-bromo-1,3-benzodioxol-5-yl)-3a,4,5,9b-3H-cyclopenta(c)quinoline affects estrogen secretion, in Granulosa Cells, Cells, Cultured (PMID 36737804)
- [4-(6-bromo-1,3-benzodioxol-5-yl)-3a,4,5,9b-3H-cyclopenta(c)quinoline affects estrogen secretion] which results in decreased secretion of Estradiol, in Granulosa Cells, Cells, Cultured (PMID 36737804)
- 4-(6-bromo-1,3-benzodioxol-5-yl)-3a,4,5,9b-3H-cyclopenta(c)quinoline promotes the reaction [[bisphenol S affects estrogen secretion] which results in decreased secretion of Estradiol], in Granulosa Cells, Cells, Cultured (PMID 36737804)
- 4-(6-bromo-1,3-benzodioxol-5-yl)-3a,4,5,9b-3H-cyclopenta(c)quinoline affects progesterone secretion, in Granulosa Cells, Cells, Cultured (PMID 36737804)
- [4-(6-bromo-1,3-benzodioxol-5-yl)-3a,4,5,9b-3H-cyclopenta(c)quinoline affects progesterone secretion] which results in decreased secretion of Progesterone, in Granulosa Cells, Cells, Cultured (PMID 36737804)
- 4-(6-bromo-1,3-benzodioxol-5-yl)-3a,4,5,9b-3H-cyclopenta(c)quinoline affects the reaction [[bisphenol A affects progesterone secretion] which results in decreased secretion of Progesterone], in Granulosa Cells, Cells, Cultured (PMID 36737804)
- 4-(6-bromo-1,3-benzodioxol-5-yl)-3a,4,5,9b-3H-cyclopenta(c)quinoline affects the reaction [[bisphenol S affects progesterone secretion] which results in decreased secretion of Progesterone], in Granulosa Cells, Cells, Cultured (PMID 36737804)
